TWIK related potassium channel (TREK)

Organism: Homo sapiens
Source: Reactome R-HSA-1299503; GO: potassium ion transmembrane transport (GO:0071805)

TREK1 and TREK 2 are activated by physiochemical changes like stretch, convex deformation of the plasma membrane, depolarization, heat and intracellular acidosis. Polyunsaturated fatty acids (PUFA) including arachidonic acid open TREK channels.
PMID: 19840997

Part of: Tandem pore domain potassium channels

Steps:

Step 1. Activation of TWIK-related K+ channel (TREK)
K+ [cytosol] → K+ [extracellular region]
Catalyst: TREK homodimers [plasma membrane], potassium channel activity
TREK channels are activated by mechanical stretch, pH temperature and arachidonic acid which leads to efflux of K+ into the extracellular space resulting in membrane hyperpolarization.
Where:
  TREK homodimers = complex of 2 TREK members
  TREK members = any of KCNK10, KCNK2, KCNK4
PMID: 19840997, 20133877, 20410120, 19536465

Members (3): KCNK10, KCNK2, KCNK4